Curated chemical-gene interactions, Comparative Toxicogenomics Database
Organism: Rattus norvegicus

Interactions in context:
- UGT1A1 gene mutant form affects the metabolism of the compound (PMID 1203171)

Compound: Analgesics (MeSH D000700)
